Reaction class: C1y-C8x:C1y-*:C1z+N1y-C8y+N4y; C1y-C8x:C1y-*:C1z+N1y-C8y+N4y; C1z-C8y:C1z-*:C1a+C1y+C5x-C1a+C8x+C8y; C1z-C8y:C1z-*:C1a+C1y+C5x-C1a+C8x+C8y
KEGG reaction class RC02326 (atom-type changes at the reaction centre, the different atoms and the matched atoms)

## Substrate-product pairs
* Thymine dimer / Two thymine residues (in DNA)

## Reactions
* Thymine dimer <=> Two thymine residues (in DNA) (R08765)
